TRPM7: innate immunity interactions
Curated in InnateDB. Organism: Homo sapiens.

- ZACN interacts with TRPM7 (physical association). anti bait coimmunoprecipitation, epithelial cell, embryonic kidney cell line, PMID 26186194